2-(3,4-dimethoxybenzyl)-7-(1-(1-hydroxyethyl)-4-phenylbutyl)-5-methylimidazo(5,1-f)(1,2,4)triazin-4 (3H)-one
Homo sapiens, Comparative Toxicogenomics Database, MeSH C539142

2-(3,4-dimethoxybenzyl)-7-(1-(1-hydroxyethyl)-4-phenylbutyl)-5-methylimidazo(5,1-f)(1,2,4)triazin-4 (3H)-one results in decreased activity of protein:
- PDE2A (PMID 22947663)

Effects on cell and tissue processes:
- [2-(3,4-dimethoxybenzyl)-7-(1-(1-hydroxyethyl)-4-phenylbutyl)-5-methylimidazo(5,1-f)(1,2,4)triazin-4 (3H)-one co-treated with 1-hydroxy-2-oxo-3,3-bis(2-aminoethyl)-1-triazene] results in decreased cell population proliferation, in Pulmonary Artery, Myocytes, Smooth Muscle, Cells, Cultured (PMID 24899690)
- 2-(3,4-dimethoxybenzyl)-7-(1-(1-hydroxyethyl)-4-phenylbutyl)-5-methylimidazo(5,1-f)(1,2,4)triazin-4 (3H)-one promotes the reaction [NPPA protein results in decreased cell population proliferation], in Pulmonary Artery, Myocytes, Smooth Muscle, Cells, Cultured (PMID 24899690)
- 2-(3,4-dimethoxybenzyl)-7-(1-(1-hydroxyethyl)-4-phenylbutyl)-5-methylimidazo(5,1-f)(1,2,4)triazin-4 (3H)-one promotes the reaction [treprostinil results in decreased cell population proliferation], in Pulmonary Artery, Myocytes, Smooth Muscle, Cells, Cultured (PMID 24899690)
- 2-(3,4-dimethoxybenzyl)-7-(1-(1-hydroxyethyl)-4-phenylbutyl)-5-methylimidazo(5,1-f)(1,2,4)triazin-4 (3H)-one results in decreased cell population proliferation, in Pulmonary Artery, Myocytes, Smooth Muscle, Cells, Cultured (PMID 24899690)
- NPPA protein promotes the reaction [2-(3,4-dimethoxybenzyl)-7-(1-(1-hydroxyethyl)-4-phenylbutyl)-5-methylimidazo(5,1-f)(1,2,4)triazin-4 (3H)-one results in decreased cell population proliferation], in Pulmonary Artery, Myocytes, Smooth Muscle, Cells, Cultured (PMID 24899690)
- treprostinil promotes the reaction [2-(3,4-dimethoxybenzyl)-7-(1-(1-hydroxyethyl)-4-phenylbutyl)-5-methylimidazo(5,1-f)(1,2,4)triazin-4 (3H)-one results in decreased cell population proliferation], in Pulmonary Artery, Myocytes, Smooth Muscle, Cells, Cultured (PMID 24899690)
- [NPPA protein co-treated with 2-(3,4-dimethoxybenzyl)-7-(1-(1-hydroxyethyl)-4-phenylbutyl)-5-methylimidazo(5,1-f)(1,2,4)triazin-4 (3H)-one] results in increased cGMP biosynthetic process, in Retinal Pigment Epithelium, Cell Line (PMID 16943225)
